Subunit: SLX4
Organism: Homo sapiens

Complexes listed under this subunit:
- SLX4, MUS81 [PDB; PDB:7bu5]
- SLX4, EME1, MUS81, SLX1A [KEGG-MEDICUS]
- Slx1-Slx4 complex: SLX4, SLX1A x2 [Compleat, ComplexPortal, KEGG-MEDICUS; PMID 19595721, 14755292, 19596236, 34804132]